Organism: Homo sapiens

Complexes listed under this subunit:
1. [this subunit] homooctamer complex: [this subunit] x16 [CORUM, PDB; PMID 15644328; PDB:5n6w]

Subunit: RS1